(2E,13Z)-docosadienoyl-CoA (cpd40712) in ModelSEED biochemistry

formula C43H70N7O17P3S, charge -4; SMILES CCCCCCCC/C=C\CCCCCCCCC/C=C/C(=O)SCCNC(=O)CCNC(=O)[C@H](O)C(C)(C)COP(=O)([O-])OP(=O)([O-])OC[C@H]1O[C@@H](n2cnc3c(N)ncnc32)[C@H](O)[C@@H]1OP(=O)([O-])[O-]; InChIKey UYOUIGJQABBRNN-IGGPOGQHSA-J

Synonyms: (2E,13Z)-docos-2,13-dienoyl-CoA; (2E,13Z)-docosadienoyl-coenzyme A(4-); 2-trans,13-cis-docosadienoyl-CoA(4-); 3'-phosphonatoadenosine 5'-{3-[(3R)-3-hydroxy-4-({3-[(2-{[(2E,13Z)-docosa-2,13-dienoyl]sulfanyl}ethyl)amino]-3-oxopropyl}amino)-2,2-dimethyl-4-oxobutyl] diphosphate}

MetaCyc CPD-22045; ChEBI 76391

Formed in:
- (3R)-hydroxy-(13Z)-docosenoyl-CoA <=> H2O + (2E,13Z)-docosadienoyl-CoA (rxn50955)
Consumed in:
- NADPH + H+ + (2E,13Z)-docosadienoyl-CoA => NADP + Docosenoyl-CoA (rxn50956)
- NADPH + H+ + (2E,13Z)-docosadienoyl-CoA => NADP + (13Z)-docos-13-enoyl-CoA (rxn60510)